PRXL2B (Homo sapiens): relations recorded in Comparative Toxicogenomics Database

PRXL2B is affected by 2-palmitoylglycerol [PMID 37199045]; Arsenic Trioxide [PMID 24356939]; Copper [PMID 20971185]; Delta(9)-tetrahydrocannabinol [PMID 29691375]; Resveratrol [PMID 23557933]; acrolein [PMID 32699268]; aflatoxin B1 [PMID 20106945]; alpha-pinene [PMID 32699268]; atrazine [PMID 22378314]; cadmium atom [PMID 35301059]; cannabidiol [PMID 33244087]; clothianidin [PMID 31626844]; cyclosporin A [PMID 20106945, 25562108, 27989131]; diazinon [PMID 24356939]; doxorubicin [PMID 29803840]; hexachlorocyclohexane [PMID 24356939]; ozone [PMID 32699268]; pioglitazone [PMID 30031879]; sodium arsenite [PMID 29361514, 34032870]; sunitinib [PMID 31533062]; valproic acid [PMID 29154799]; volatile organic compound [PMID 32699268]; zoledronic acid [PMID 24714768].